# Prolyl-tRNA synthetase (proS, PA0956); also called Global RNA synthesis factor, Proline--tRNA ligase, ProRS

Organism: Pseudomonas aeruginosa PAO1
Location: Cytoplasm
General function: Involved in nucleotide binding
Specific function: Catalyzes the attachment of proline to tRNA(Pro) in a two-step reaction:proline is first activated by ATP to form Pro- AMP and then transferred to the acceptor end of tRNA(Pro). As ProRS can inadvertently accommodate and process non-cognate amino acids such as alanine and cysteine, to avoid such errors it has two additional distinct editing activities against alanine. One activity is designated as 'pretransfer' editing and involves the tRNA(Pro)-independent hydrolysis of activated Ala-AMP. The other activity is designated 'posttransfer' editing and involves deacylation of mischarged Ala-tRNA(Pro). Misacylated Cys-tRNA(Pro) is not edited by ProRS, but instead may be edited in trans by ybaK

## Reactions
a tRNApro + L-proline + ATP + H+ => an L-prolyl-[tRNApro] + AMP + diphosphate

## Metabolites
Adenosine monophosphate; Adenosine triphosphate; Hydrogen ion; L-Proline; L-Prolyl-tRNA(Pro); Pyrophosphate

## Gene Ontology
Component: cell part; cytoplasm; intracellular part
Function: adenyl nucleotide binding; adenyl ribonucleotide binding; aminoacyl-tRNA ligase activity; ATP binding; binding; catalytic activity; ligase activity; ligase activity, forming aminoacyl-tRNA and related compounds; ligase activity, forming carbon-oxygen bonds; nucleoside binding; nucleotide binding; proline-tRNA ligase activity; purine nucleoside binding
Process: biosynthetic process; cellular macromolecule biosynthetic process; cellular macromolecule metabolic process; macromolecule biosynthetic process; macromolecule metabolic process; metabolic process; ncRNA metabolic process; prolyl-tRNA aminoacylation; RNA metabolic process; translation; tRNA aminoacylation; tRNA aminoacylation for protein translation; tRNA metabolic process